Relations of Homo sapiens NUDT12 in Comparative Toxicogenomics Database, through Pathway Commons
Pathway Commons computed the links between genes from records about chemicals. Many just mean that two genes share a chemical or a treatment in the cited papers.

NUDT12 has its expression controlled by NOG [PMID 27188386].
NUDT12 has its state changed by ABCC1 [PMID 12018890, 23052202, 26598702]; AQP9 [PMID 15336539, 16968895, 19100828, 23563754, 25953102, 26598702]; CSF3 [PMID 22940758, 26598702]; SLC2A1 [PMID 17064664, 26598702].
NUDT12 is affected by (-)-epigallocatechin 3-gallate [PMID 22079256]; Arsenic Trioxide [PMID 26598702]; Gold [PMID 25523186]; Lactic Acid [PMID 30851411]; Licochalcone B [PMID 33647349]; N(alpha)-methyl-L-tryptophan [PMID 31054353]; aflatoxin B1 [PMID 27153756]; aristolochic acid A [PMID 33212167]; belinostat [PMID 27188386]; benzo[a]pyrene [PMID 19770486, 20106945, 27901495]; butanal [PMID 26079696]; cisplatin [PMID 27392435]; copper(II) sulfate [PMID 19549813]; cyclosporin A [PMID 20106945]; dorsomorphin [PMID 27188386]; hydrogen peroxide [PMID 20044591]; methylisothiazolinone [PMID 31629900]; methylmercury chloride [PMID 28001369]; ozone [PMID 35835166]; paracetamol [PMID 21420995, 26690555, 29067470]; perfluorooctane-1-sulfonic acid [PMID 27153767]; potassium chromate [PMID 22079256]; sunitinib [PMID 31533062]; trichostatin A [PMID 26272509, 27188386]; valproic acid [PMID 23179753, 25979313].